CDHR1: pathway-derived functional interactions
Reactome functional interaction network. Organism: Homo sapiens.

CDHR1 is acted on by [catalysis, same complex, shared input] CTNNB1.
CDHR1 is functionally linked, without direction, to [same complex, shared input] ACTA1, ACTA2, ACTB, ACTBL2, ACTC1, ACTG1, ACTG2, CTNNA2.
CDHR1 is functionally linked, without direction, to [same complex] CTNNA1, CTNNA3, CTNNAL1.
CDHR1 is functionally linked, without direction, to [shared input] CDH1, CDH10, CDH11, CDH12, CDH13, CDH15, CDH16, CDH17, CDH18, CDH19, CDH20, CDH22, CDH23, CDH24, CDH3, CDH4, CDH5, CDH6, CDH7, CDH8, CDH9, CDHR2, CELSR1, CELSR2, CELSR3, DCHS1, FAT1, FAT2, PCDH1, PCDH10, PCDH11X, PCDH11Y, PCDH12, PCDH15, PCDH20, PCDH7, PCDH8, PCDH9, PCDHA1, PCDHA10, PCDHA11, PCDHA12, PCDHA13, PCDHA2, PCDHA3, PCDHA4, PCDHA5, PCDHA6, PCDHA7, PCDHA8, PCDHA9, PCDHAC1, PCDHAC2, PCDHB1, PCDHB10, PCDHB11, PCDHB12, PCDHB13, PCDHB14, PCDHB15, PCDHB16, PCDHB2, PCDHB3, PCDHB4, PCDHB5, PCDHB6, PCDHB7, PCDHB8, PCDHGA1, PCDHGA10, PCDHGA11, PCDHGA12, PCDHGA2, PCDHGA3, PCDHGA5, PCDHGA6, PCDHGA7, PCDHGA8, PCDHGB1, PCDHGB2, PCDHGB4, PCDHGB6, PCDHGB7, PCDHGC3, PCDHGC4, PCDHGC5.